Reaction catalysed:
- 2-dehydro-3-deoxy-L-rhamnonate = (S)-lactaldehyde + pyruvate
Rhea reactions: 2-dehydro-3-deoxy-L-rhamnonate = (S)-lactaldehyde + pyruvate (RHEA:25784)
Cofactors recorded on its proteins: Mg(2+) (33), Ni(2+) (1)

Swiss-Prot proteins (33 in 33 organisms):
- Escherichia coli (strain ATCC 8739 / DSM 1576 / NBRC 3972 / NCIMB 8545 / WDCM 00012 / Crooks): rhmA (B1IXU2)
- Escherichia coli (strain K12 / DH10B): rhmA (B1X8V8)
- Escherichia coli (strain K12 / MC4100 / BW2952): rhmA (C4ZU87)
- Escherichia coli (strain K12): rhmA (P76469)
- Escherichia coli (strain SMS-3-5 / SECEC): rhmA (B1LLJ9)
- Escherichia coli (strain UTI89 / UPEC): rhmA (Q1R9H0)
- Escherichia coli O157:H7: rhmA (Q8XE09)
- Escherichia coli O17:K52:H18 (strain UMN026 / ExPEC): rhmA (B7N5L0)
- Escherichia coli O1:K1 / APEC: rhmA (A1AD97)
- Escherichia coli O45:K1 (strain S88 / ExPEC): rhmA (B7MG11)
- Escherichia coli O6:H1 (strain CFT073 / ATCC 700928 / UPEC): rhmA (Q8FFN0)
- Escherichia coli O6:K15:H31 (strain 536 / UPEC): rhmA (Q0TFJ7)
- Escherichia coli O7:K1 (strain IAI39 / ExPEC): rhmA (B7NN63)
- Escherichia coli O81 (strain ED1a): rhmA (B7MXS6)
- Escherichia coli O9:H4 (strain HS): rhmA (A8A2B1)
- Klebsiella pneumoniae subsp. pneumoniae (strain ATCC 700721 / MGH 78578): rhmA (A6TBU6)
- Salmonella agona (strain SL483): rhmA (B5EZG8)
- Salmonella choleraesuis (strain SC-B67): rhmA (Q57M64)
- Salmonella dublin (strain CT_02021853): rhmA (B5FNS9)
- Salmonella enteritidis PT4 (strain P125109): rhmA (B5R262)
- Salmonella gallinarum (strain 287/91 / NCTC 13346): rhmA (B5RCB4)
- Salmonella heidelberg (strain SL476): rhmA (B4TBF6)
- Salmonella newport (strain SL254): rhmA (B4SYW1)
- Salmonella paratyphi A (strain AKU_12601): rhmA (B5BCQ6)
- Salmonella paratyphi A (strain ATCC 9150 / SARB42): rhmA (Q5PI50)
- Salmonella paratyphi B (strain ATCC BAA-1250 / SPB7): rhmA (A9N5C4)
- Salmonella paratyphi C (strain RKS4594): rhmA (C0Q079)
- Salmonella schwarzengrund (strain CVM19633): rhmA (B4TPH2)
- Salmonella typhi: rhmA (Q8Z549)
- Salmonella typhimurium (strain LT2 / SGSC1412 / ATCC 700720): rhmA (Q8ZNG0)
- Shigella boydii serotype 4 (strain Sb227): rhmA (Q31Z78)
- Shigella dysenteriae serotype 1 (strain Sd197): rhmA (Q32DU2)
- Shigella sonnei (strain Ss046): rhmA (Q3YZW1)

This is EC 4.1.2.53, 2-keto-3-deoxy-L-rhamnonate aldolase.
Other names: 2-dehydro-3-deoxyrhamnonate aldolase; 2-keto-3-deoxy acid sugar aldolase; KDR aldolase
Class: Lyases (EC 4.-.-.-) > Carbon-carbon lyases (EC 4.1.-.-) > Aldehyde-lyases (EC 4.1.2.-)
Comments:
- The enzyme can also use 2-oxo-3-deoxy-L-mannonate, 2-oxo-3-deoxy-L-lyxonate and 4-hydroxy-2-ketoheptane-1,7-dioate (HKHD) as substrates.
- Formerly EC 4.1.2.n3.
